Organism: Homo sapiens
Source: UniProt keyword, keyword

Members (31):
- ABCB6, ALDH1A3, BCOR, BMP4, CAPN15, FZD5, GDF3, GDF6, HCCS, HMGB3, HMX1, MAB21L2, MFRP, MITF, NAA10, NUP188, OTX2, PRSS56, RARB, RAX, RBP4, SHH, SIX6, SMCHD1, SMOC1, SNX3, SOX2, STRA6, TENM3, VAX1, VSX2

Category: Microphthalmia